Verbascose (cpd05170) in ModelSEED biochemistry

formula C30H52O26, charge 0, mass 828.0; SMILES OC[C@H]1O[C@H](OC[C@H]2O[C@H](OC[C@H]3O[C@H](OC[C@H]4O[C@H](O[C@]5(CO)O[C@H](CO)[C@@H](O)[C@@H]5O)[C@H](O)[C@@H](O)[C@@H]4O)[C@H](O)[C@@H](O)[C@H]3O)[C@H](O)[C@@H](O)[C@H]2O)[C@H](O)[C@@H](O)[C@H]1O; InChIKey FLUADVWHMHPUCG-SWPIJASHSA-N

Synonyms: alpha-D-Galp-(1->6)-alpha-D-Galp-(1-6)-alpha-D-Galp-(1->6)-alpha-D-Glcp-(1->2)-beta-D-Fruf; beta-D-Fructofuranosyl O-alpha-D-galactopyranosyl-(1-6)-O-alpha-D-galactopyranosyl-(1-6)-O- alpha-D-galactopyranosyl-(1-6)-alpha-D-glucopyranoside; beta-D-Fructofuranosyl O-alpha-D-galactopyranosyl-(1-6)-O-alpha-D-galactopyranosyl-(1-6)-O-alpha-D-galactopyranosyl-(1-6)-alpha-D-glucopyranoside

KEGG C08252, G00564; MetaCyc CPD-8065

Formed in:
- H2O [inside] + ATP [inside] + Verbascose [outside] => ADP [inside] + Phosphate [inside] + H+ [inside] + Verbascose [inside] (rxn18562, EC 3.6.3.18)
- Galactinol + Stachyose <=> L-Inositol + Verbascose (rxn24750, EC 2.4.1.-)
- 2 Stachyose <=> Melitose + Verbascose (rxn24752, EC 2.4.1.-)
- Verbascose [outside] <=> Verbascose [inside] (rxn29425)
- H+ [outside] + Verbascose [outside] <=> H+ [inside] + Verbascose [inside] (rxn29594)
Consumed in:
- 2 Verbascose <=> Stachyose + Ajugose (rxn24751, EC 2.4.1.-)
- Galactinol + Verbascose <=> L-Inositol + Ajugose (rxn24754, EC 2.4.1.-)